Hydroxymethylglutaryl-CoA lyase, mitochondrial (gene HMGCL, UniProt Q29448, BMDBP01139)

Organism: Bos taurus
Type: enzyme
EC: 4.1.3.4
General function: Amino acid transport and metabolism
Specific function: Key enzyme in ketogenesis (ketone body formation). Terminal step in leucine catabolism. Ketone bodies (beta-hydroxybutyrate, acetoacetate and acetone) are essential as an alternative source of energy to glucose, as lipid precursors and as regulators of metabolism (By similarity).

Reactions:
3-Hydroxy-3-methylglutaryl-CoA => Acetoacetic acid + Acetyl-CoA
3-Hydroxy-3-methylglutaryl-CoA => Acetyl-CoA
3-Hydroxy-3-methylglutaryl-CoA => Acetoacetic acid

Pathways:
(S)-3-hydroxy-3-methylglutaryl-CoA degradation; Acetoacetate from (S)-3-hydroxy-3-methylglutaryl-CoA: step 1/1; Metabolic intermediate metabolism

Associated metabolites:
Acetoacetic acid; 3-Hydroxy-3-methylglutaryl-CoA